Reaction: (S)-lactate (MNXM1371363) + beta-tocopherol (MNXM4488) = pyruvate (MNXM23) + 2,3-dimethyl-6-phytylbenzene-1,4-diol (MNXM4266)
Not balanced or not checked.

The same reaction in each source database:
- ModelSEED: L-Lactate + beta-Tocopherol = Pyruvate + 2 H+ + 2,3-Dimethyl-5-phytylquinol

Names: lactate oxidation; L-LACTDEHYDROGFMN-RXN.c.chlamyexp.BETA-TOCOPHEROL_DMPBQ

Source identifiers: ModelSEED rxn38891
MetaNetX MNXR182588
